A human signalling or metabolic network element (an asterisk marks a variant)

## Definition
SgG1 -> CXCL14

## Steps
Step 1: SgG1 (gG) activates CXCL14.

## Perturbants
  K23382 (SgG1)  gG; Simplexvirus envelope glycoprotein G

## Genes
  CXCL14; C-X-C motif chemokine ligand 14 (GeneID 9547)

Name of this network: HSV1 SgG1 to CXCR signaling
KEGG network element N01256, Homo sapiens
Type: Pathogen

## Network maps
  Cytokine-cytokine receptor interaction (viruses) (nt06150)

## Pathways
  Viral protein interaction with cytokine and cytokine receptor (hsa04061)

## Diseases
  Herpes simplex virus infection (H00365)

## References
  Viejo-Borbolla A et al. Enhancement of chemokine function as an immunomodulatory strategy employed by human herpesviruses. PLoS Pathog 8:e1002497 (2012) doi:10.1371/journal.ppat.1002497
